MNXR167580: reaction in the MetaNetX namespace

Reaction: (2E)-decenedioyl-CoA (MNXM145958) + H2O (WATER) = (3S)-hydroxydecanedioyl-CoA (MNXM146014)
Mass and charge balanced.
Compounds:
- (2E)-decenedioyl-CoA (MNXM145958; chebi:76347), C31H45N7O19P3S, charge -5, SMILES CC(C)(COP(=O)([O-])OP(=O)([O-])OC[C@H]1O[C@@H](N2C=NC3=C2N=CN=C3N)[C@H](O)[C@@H]1OP(=O)([O-])[O-])[C@@H](O)C(=O)NCCC(=O)NCCSC(=O)/C=C/CCCCCCC(=O)[O-]
- H2O (WATER; mnx:WATER), H2O, charge 0, SMILES [H]O[H]
- (3S)-hydroxydecanedioyl-CoA (MNXM146014; chebi:76348), C31H47N7O20P3S, charge -5, SMILES CC(C)(COP(=O)([O-])OP(=O)([O-])OC[C@H]1O[C@@H](N2C=NC3=C2N=CN=C3N)[C@H](O)[C@@H]1OP(=O)([O-])[O-])[C@@H](O)C(=O)NCCC(=O)NCCSC(=O)C[C@@H](O)CCCCCCC(=O)[O-]

The same reaction in each source database:
- Rhea 39091: (2E)-decenedioyl-CoA + H2O = (3S)-hydroxydecanedioyl-CoA
